Eras: innate immunity interactions
Curated in InnateDB. Organism: Mus musculus.

Eras physically interacts with Pik3cd (physical interaction). anti tag coimmunoprecipitation, embryonic stem cell line, PMID 12774123